Pathway: ADP-L-glycero-beta-D-manno-heptose biosynthesis
Organism: Burkholderia pseudomallei (strain 1026b)

Class: Nucleotide-sugar biosynthesis

Sub-pathway: ADP-L-glycero-beta-D-manno-heptose from D-glycero-beta-D-manno-heptose 7-phosphate
Step 4 of 4: ADP-L-glycero-D-manno-heptose-6-epimerase, gene hldD (BP1026B_I0803), UniProt I1WGR6, EC 5.1.3.20
  ADP-D-glycero-beta-D-manno-heptose = ADP-L-glycero-beta-D-manno-heptose [RHEA:17577]
  Cofactors: NADP(+)
  Function: Catalyzes the interconversion between ADP-D-glycero-beta-D-manno-heptose and ADP-L-glycero-beta-D-manno-heptose via an epimerization at carbon 6 of the heptose.
  Evidence for the pathway: by sequence model
